Curated chemical-gene interactions, Comparative Toxicogenomics Database (part 3 of 3)
Organism: Rattus norvegicus

- [[Aluminum co-treated with Lead co-treated with Mercury co-treated with the compound] results in increased detection of oxidative stress] which results in increased abundance of Malondialdehyde, in Cerebral Cortex (PMID 37415728)
- [[Aluminum co-treated with Lead co-treated with Mercury co-treated with the compound] results in increased detection of oxidative stress] which results in increased abundance of Nitric Oxide, in Cerebellum (PMID 37415728)
- [[Aluminum co-treated with Lead co-treated with Mercury co-treated with the compound] results in increased detection of oxidative stress] which results in increased abundance of Nitric Oxide, in Cerebral Cortex (PMID 37415728)
- [manganese chloride results in increased abundance of the compound] which results in increased detection of oxidative stress, in Hippocampus (PMID 38129942)
- [manganese chloride results in increased abundance of the compound] which results in increased detection of oxidative stress, in Plasma (PMID 38129942)
- [[manganese chloride results in increased abundance of the compound] which results in increased detection of oxidative stress] which results in decreased abundance of Glutathione, in Hippocampus (PMID 38129942)
- [[manganese chloride results in increased abundance of the compound] which results in increased detection of oxidative stress] which results in decreased abundance of Glutathione, in Plasma (PMID 38129942)
- [[manganese chloride results in increased abundance of the compound] which results in increased detection of oxidative stress] which results in decreased activity of CAT protein, in Hippocampus (PMID 38129942)
- [[manganese chloride results in increased abundance of the compound] which results in increased detection of oxidative stress] which results in decreased activity of CAT protein, in Plasma (PMID 38129942)
- [[manganese chloride results in increased abundance of the compound] which results in increased detection of oxidative stress] which results in decreased superoxide dismutase activity, in Hippocampus (PMID 38129942)
- [[manganese chloride results in increased abundance of the compound] which results in increased detection of oxidative stress] which results in increased abundance of Malondialdehyde, in Hippocampus (PMID 38129942)
- [[manganese chloride results in increased abundance of the compound] which results in increased detection of oxidative stress] which results in increased abundance of Malondialdehyde, in Plasma (PMID 38129942)
- the compound inhibits the reaction [Potassium results in increased dopamine secretion, neurotransmission], in Prefrontal Cortex (PMID 31560393)
- the compound deficiency inhibits the reaction [INS1 protein results in increased glucose catabolic process], in Adipocytes, Cells, Cultured (PMID 2204694)
- [[manganese chloride results in increased abundance of the compound] which co-treated with Ethanol] results in decreased glutathione biosynthetic process, in Hippocampus (PMID 30844427)
- [manganese chloride results in increased abundance of the compound] which results in decreased glutathione biosynthetic process, in Hippocampus (PMID 30844427)
- the compound results in decreased glutathione biosynthetic process, in Kidney (PMID 23339144)
- Silymarin inhibits the reaction [the compound results in decreased glutathione biosynthetic process], in Kidney (PMID 23339144)
- [manganese chloride results in increased abundance of the compound] which affects glutathione metabolic process, in Cerebellar Cortex, Subcellular Fractions (PMID 33314588)
- [[manganese chloride results in increased abundance of the compound] which affects glutathione metabolic process] which results in decreased abundance of Glutathione, in Cerebellar Cortex, Subcellular Fractions (PMID 33314588)
- [Aluminum co-treated with Lead co-treated with Mercury co-treated with the compound] results in decreased glutathione peroxidase activity, in Cerebral Cortex (PMID 37415728)
- Ethanol promotes the reaction [[manganese chloride results in increased abundance of the compound] which results in decreased glutathione peroxidase activity], in Cerebellar Cortex, Subcellular Fractions (PMID 33314588)
- [[manganese chloride results in increased abundance of the compound] which co-treated with Ethanol] results in decreased glutathione peroxidase activity, in Hippocampus (PMID 30844427)
- [manganese chloride results in increased abundance of the compound] which results in decreased glutathione peroxidase activity, in Hippocampus (PMID 30844427)
- [manganese chloride results in increased abundance of the compound] which results in decreased glutathione peroxidase activity, in Cerebellar Cortex, Subcellular Fractions (PMID 33314588)
- the compound results in decreased glutathione peroxidase activity, in Kidney (PMID 23339144)
- Silymarin inhibits the reaction [the compound results in decreased glutathione peroxidase activity], in Kidney (PMID 23339144)
- Ethanol promotes the reaction [[manganese chloride results in increased abundance of the compound] which results in decreased glutathione transferase activity], in Hippocampus (PMID 30844427)
- [manganese chloride results in increased abundance of the compound] promotes the reaction [Ethanol results in decreased glutathione transferase activity], in Hippocampus (PMID 30844427)
- [manganese chloride results in increased abundance of the compound] which results in decreased glutathione transferase activity, in Hippocampus (PMID 30844427)
- [manganese chloride results in increased abundance of the compound] which results in decreased glutathione transferase activity, in Cerebellar Cortex, Subcellular Fractions (PMID 33314588)
- [manganese chloride results in increased abundance of the compound] which results in increased histone H3-K18 acetylation, in Hippocampus (PMID 38129942)
- [manganese chloride results in increased abundance of the compound] which results in increased histone H3-K18 acetylation, in Blood (PMID 38129942)
- [manganese chloride results in increased abundance of the compound] which affects homeostasis of number of cells within a tissue, in Cochlea, Hair Cells, Auditory (PMID 30991096)
- [manganese chloride results in increased abundance of the compound] which affects homeostasis of number of cells within a tissue, in Cochlea, Nerve Fibers (PMID 30991096)
- [manganese chloride results in increased abundance of the compound] which affects homeostasis of number of cells within a tissue, in Cochlea, Spiral Ganglion, Neurons (PMID 30991096)
- rhodioloside inhibits the reaction [[manganese chloride results in increased abundance of the compound] which affects homeostasis of number of cells within a tissue], in Cochlea, Hair Cells, Auditory (PMID 30991096)
- rhodioloside inhibits the reaction [[manganese chloride results in increased abundance of the compound] which affects homeostasis of number of cells within a tissue], in Cochlea, Nerve Fibers (PMID 30991096)
- rhodioloside inhibits the reaction [[manganese chloride results in increased abundance of the compound] which affects homeostasis of number of cells within a tissue], in Cochlea, Spiral Ganglion, Neurons (PMID 30991096)
- Ethanol promotes the reaction [[manganese chloride results in increased abundance of the compound] which results in increased hydrogen peroxide biosynthetic process], in Hippocampus (PMID 30844427)
- [manganese chloride results in increased abundance of the compound] promotes the reaction [Ethanol results in increased hydrogen peroxide biosynthetic process], in Hippocampus (PMID 30844427)
- [manganese chloride results in increased abundance of the compound] which results in increased hydrogen peroxide biosynthetic process, in Hippocampus (PMID 30844427)
- the compound results in increased hydrogen peroxide biosynthetic process, in Urine (PMID 23339144)
- Silymarin inhibits the reaction [the compound results in increased hydrogen peroxide biosynthetic process], in Urine (PMID 23339144)
- [manganese chloride results in increased abundance of the compound] which affects hydrogen peroxide metabolic process, in Cerebellar Cortex, Subcellular Fractions (PMID 33314588)
- [[manganese chloride results in increased abundance of the compound] which affects hydrogen peroxide metabolic process] which results in increased abundance of Hydrogen Peroxide, in Cerebellar Cortex, Subcellular Fractions (PMID 33314588)
- the compound inhibits the reaction [SLC39A8 protein results in increased iron ion import across plasma membrane], in Oocytes (PMID 22898811)
- [manganese chloride results in increased abundance of the compound] which affects learning (PMID 38129942)
- the compound results in increased lipid biosynthetic process, in Adipocytes (PMID 1324726)
- Quercetin inhibits the reaction [the compound results in increased lipid biosynthetic process], in Adipocytes (PMID 1324726)
- Ethanol promotes the reaction [[[manganese chloride results in increased abundance of the compound] which affects lipid catabolic process] which results in increased abundance of Lipid Peroxides], in Cerebellar Cortex, Subcellular Fractions (PMID 33314588)
- [manganese chloride results in increased abundance of the compound] which affects lipid catabolic process, in Cerebellar Cortex, Subcellular Fractions (PMID 33314588)
- [[manganese chloride results in increased abundance of the compound] which affects lipid catabolic process] which results in increased abundance of Lipid Peroxides, in Cerebellar Cortex, Subcellular Fractions (PMID 33314588)
- [[manganese chloride results in increased abundance of the compound] which co-treated with Ethanol] results in increased lipid catabolic process, in Hippocampus (PMID 30844427)
- [manganese chloride results in increased abundance of the compound] which results in increased lipid catabolic process, in Hippocampus (PMID 30844427)
- the compound results in increased lipid catabolic process, in Kidney (PMID 23339144)
- Silymarin inhibits the reaction [the compound results in increased lipid catabolic process], in Kidney (PMID 23339144)
- the compound inhibits the reaction [3,4,5,3',4'-pentachlorobiphenyl results in increased liver development], in Liver (PMID 26660635)
- [manganese chloride results in increased abundance of the compound] which results in decreased lysine-acetylated histone binding, in Hippocampus (PMID 38129942)
- [[manganese chloride results in increased abundance of the compound] which results in decreased lysine-acetylated histone binding] which binds to GSTO1 promoter, in Hippocampus (PMID 38129942)
- [[manganese chloride results in increased abundance of the compound] which results in decreased lysine-acetylated histone binding] which binds to SOD2 promoter, in Hippocampus (PMID 38129942)
- [3,4,5,3',4'-pentachlorobiphenyl results in decreased manganese ion homeostasis] which results in decreased abundance of the compound, in Liver (PMID 26967026)
- the compound deficiency affects manganese ion homeostasis, in Liver (PMID 26660635)
- the compound deficiency affects manganese ion homeostasis, in Heart (PMID 26660635)
- the compound deficiency affects manganese ion homeostasis, in Liver, Mitochondria, Liver (PMID 26660635)
- [the compound results in increased expression of SLC11A2 protein] which affects manganese ion homeostasis, in Lateral Ventricles (PMID 25575534)
- the compound inhibits the reaction [[tert-Butylhydroperoxide co-treated with Iron] results in increased membrane lipid catabolic process], in Hepatocytes (PMID 1417959)
- the compound results in decreased membrane lipid catabolic process, in Liver (PMID 12525082)
- [Aluminum co-treated with Lead co-treated with Mercury co-treated with the compound] affects memory (PMID 37415728)
- Aminosalicylic Acid inhibits the reaction [[manganese chloride results in increased abundance of the compound] which results in decreased memory] (PMID 24972623)
- Ethanol promotes the reaction [[manganese chloride results in increased abundance of the compound] which results in decreased memory] (PMID 30844427)
- the compound affects memory (PMID 32659473)
- [manganese chloride results in increased abundance of the compound] which affects memory (PMID 38129942)
- [manganese chloride results in increased abundance of the compound] which results in decreased memory (PMID 24972623, 30844427)
- [Zinc co-treated with Copper co-treated with the compound co-treated with Potassium Dichromate co-treated with Nickel co-treated with Cadmium co-treated with Lead co-treated with Mercury] affects memory (PMID 30090589)
- [lead acetate results in decreased metal ion homeostasis] which results in decreased abundance of the compound, in Cerebral Cortex (PMID 29452138)
- [lead acetate results in decreased metal ion homeostasis] which results in decreased abundance of the compound, in Blood (PMID 29452138)
- [Zinc co-treated with Copper co-treated with the compound co-treated with Potassium Dichromate co-treated with Nickel co-treated with Cadmium co-treated with Lead co-treated with Mercury] affects monoatomic ion homeostasis, in Serum (PMID 30090589)
- [[Zinc co-treated with Copper co-treated with the compound co-treated with Potassium Dichromate co-treated with Nickel co-treated with Cadmium co-treated with Lead co-treated with Mercury] affects monoatomic ion homeostasis] which affects the abundance of Chlorides, in Serum (PMID 30090589)
- [[Zinc co-treated with Copper co-treated with the compound co-treated with Potassium Dichromate co-treated with Nickel co-treated with Cadmium co-treated with Lead co-treated with Mercury] affects monoatomic ion homeostasis] which affects the abundance of Sodium, in Serum (PMID 30090589)
- [[Zinc co-treated with Copper co-treated with the compound co-treated with Potassium Dichromate co-treated with Nickel co-treated with Cadmium co-treated with Lead co-treated with Mercury] affects monoatomic ion homeostasis] which results in decreased abundance of Calcium, in Serum (PMID 30090589)
- [[Zinc co-treated with Copper co-treated with the compound co-treated with Potassium Dichromate co-treated with Nickel co-treated with Cadmium co-treated with Lead co-treated with Mercury] affects monoatomic ion homeostasis] which results in decreased abundance of Iron, in Serum (PMID 30090589)
- [[Zinc co-treated with Copper co-treated with the compound co-treated with Potassium Dichromate co-treated with Nickel co-treated with Cadmium co-treated with Lead co-treated with Mercury] affects monoatomic ion homeostasis] which results in increased abundance of Phosphorus, in Serum (PMID 30090589)
- the compound results in decreased motor behavior, in Brain (PMID 31560393)
- [manganese chloride results in increased abundance of the compound] which results in increased necrotic cell death, in Basal Ganglia, Neurons (PMID 32659473)
- [manganese chloride results in increased abundance of the compound] which results in increased necrotic cell death, in Hippocampus, Neurons (PMID 38129942)
- the compound results in decreased neurogenesis, in Dentate Gyrus (PMID 29579278)
- the compound results in increased neuron death, in Cerebral Cortex, Neurons, Cells, Cultured (PMID 25461191)
- the compound results in decreased neuron differentiation, in Dentate Gyrus, Neurons (PMID 29579278)
- Ethanol promotes the reaction [[manganese chloride results in increased abundance of the compound] which results in increased nitric oxide biosynthetic process], in Hippocampus (PMID 30844427)
- [manganese chloride results in increased abundance of the compound] which results in increased nitric oxide biosynthetic process, in Hippocampus (PMID 30844427)
- the compound results in increased nitric oxide biosynthetic process, in Brain (PMID 24777576)
- Ethanol promotes the reaction [[[manganese chloride results in increased abundance of the compound] which affects nitric oxide metabolic process] which results in increased abundance of Nitric Oxide], in Cerebellar Cortex, Subcellular Fractions (PMID 33314588)
- [manganese chloride results in increased abundance of the compound] which affects nitric oxide metabolic process, in Cerebellar Cortex, Subcellular Fractions (PMID 33314588)
- [[manganese chloride results in increased abundance of the compound] which affects nitric oxide metabolic process] which results in increased abundance of Nitric Oxide, in Cerebellar Cortex, Subcellular Fractions (PMID 33314588)
- the compound results in decreased NMDA selective glutamate receptor signaling pathway, in Hippocampus (PMID 29205667)
- the compound inhibits the reaction [Potassium results in increased norepinephrine secretion, neurotransmission], in Prefrontal Cortex (PMID 31560393)
- the compound results in increased positive regulation of cell death, in Leydig Cells, Cell Line (PMID 25981801)
- Copper inhibits the reaction [the compound results in increased positive regulation of cell population proliferation], in Lateral Ventricles (PMID 26794142)
- the compound results in increased positive regulation of cell population proliferation, in Lateral Ventricles (PMID 26794142)
- DLD protein promotes the reaction [the compound results in decreased positive regulation of mitochondrial membrane potential], in Leydig Cells, Cell Line (PMID 25981801)
- the compound results in decreased positive regulation of mitochondrial membrane potential, in Leydig Cells, Cell Line (PMID 25981801)
- the compound results in increased positive regulation of neurogenesis, in Lateral Ventricles (PMID 26794142)
- [the compound promotes the reaction [[TNF protein co-treated with IFNG protein] promotes the reaction [NOS2 protein results in increased chemical synthesis of Nitric Oxide]]] which results in increased positive regulation of neuron apoptotic process, in PC12 Cells (PMID 16168523)
- the compound results in increased positive regulation of neuron apoptotic process, in Mesencephalon, Dopaminergic Neurons, Cell Line (PMID 25416158)
- NFKBIA protein affects the reaction [[the compound promotes the reaction [[TNF protein co-treated with IFNG protein] promotes the reaction [NOS2 protein results in increased chemical synthesis of Nitric Oxide]]] which results in increased positive regulation of neuron apoptotic process], in PC12 Cells (PMID 16168523)
- the compound results in decreased positive regulation of progesterone secretion, in Leydig Cells, Cell Line (PMID 25981801)
- [Adenosine Triphosphate co-treated with the compound] promotes the reaction [EGF protein results in increased positive regulation of protein kinase activity], in Liver, Cell Membrane (PMID 3527812)
- [Adenosine Triphosphate co-treated with the compound] promotes the reaction [INS protein results in increased positive regulation of protein kinase activity], in Liver, Cell Membrane (PMID 3527812)
- the compound results in increased protein oxidation, in Kidney (PMID 23339144)
- Silymarin inhibits the reaction [the compound results in increased protein oxidation], in Kidney (PMID 23339144)
- Bumetanide inhibits the reaction [the compound results in increased reactive nitrogen species metabolic process], in Astrocytes, Cells, Cultured (PMID 25817889)
- the compound results in increased reactive nitrogen species metabolic process, in Astrocytes, Cells, Cultured (PMID 25817889)
- SLC12A2 mutant form inhibits the reaction [the compound results in increased reactive nitrogen species metabolic process], in Astrocytes, Cells, Cultured (PMID 25817889)
- [manganese chloride results in increased abundance of the compound] which results in increased reactive oxygen species biosynthetic process, in Cochlea, Hair Cells, Auditory (PMID 30991096)
- rhodioloside inhibits the reaction [[manganese chloride results in increased abundance of the compound] which results in increased reactive oxygen species biosynthetic process], in Cochlea, Hair Cells, Auditory (PMID 30991096)
- Bumetanide inhibits the reaction [the compound results in increased reactive oxygen species metabolic process], in Astrocytes, Cells, Cultured (PMID 25817889)
- the compound results in increased reactive oxygen species metabolic process, in Kidney (PMID 23339144)
- the compound results in increased reactive oxygen species metabolic process, in Astrocytes, Cells, Cultured (PMID 25817889)
- Silymarin inhibits the reaction [the compound results in increased reactive oxygen species metabolic process], in Kidney (PMID 23339144)
- SLC12A2 mutant form inhibits the reaction [the compound results in increased reactive oxygen species metabolic process], in Astrocytes, Cells, Cultured (PMID 25817889)
- 1,3-dimethylthiourea inhibits the reaction [the compound affects regulation of cell size], in Astrocytes, Cells, Cultured (PMID 25817889)
- Bumetanide inhibits the reaction [the compound affects regulation of cell size], in Astrocytes, Cells, Cultured (PMID 25817889)
- CAT protein inhibits the reaction [the compound affects regulation of cell size], in Astrocytes, Cells, Cultured (PMID 25817889)
- the compound affects regulation of cell size, in Astrocytes, Cells, Cultured (PMID 25817889)
- [manganese chloride results in increased abundance of the compound] which affects regulation of cell size, in Basal Ganglia, Neuroglia (PMID 32659473)
- [manganese chloride results in increased abundance of the compound] which affects regulation of cell size, in Basal Ganglia, Astrocytes (PMID 32659473)
- manganese(III)-tetrakis(4-benzoic acid)porphyrin inhibits the reaction [the compound affects regulation of cell size], in Astrocytes, Cells, Cultured (PMID 25817889)
- SLC12A2 mutant form inhibits the reaction [the compound affects regulation of cell size], in Astrocytes, Cells, Cultured (PMID 25817889)
- tempol inhibits the reaction [the compound affects regulation of cell size], in Astrocytes, Cells, Cultured (PMID 25817889)
- Uric Acid inhibits the reaction [the compound affects regulation of cell size], in Astrocytes, Cells, Cultured (PMID 25817889)
- Vitamin E inhibits the reaction [the compound affects regulation of cell size], in Astrocytes, Cells, Cultured (PMID 25817889)
- the compound affects regulation of neuron differentiation, in Lateral Ventricles (PMID 26794142)
- the compound inhibits the reaction [Potassium results in increased serotonin secretion, neurotransmission], in Prefrontal Cortex (PMID 31560393)
- [Aluminum co-treated with Lead co-treated with Mercury co-treated with the compound co-treated with Selenium co-treated with Zinc] results in decreased superoxide dismutase activity, in Cerebellum (PMID 37415728)
- [Aluminum co-treated with Lead co-treated with Mercury co-treated with the compound co-treated with Selenium] results in decreased superoxide dismutase activity, in Cerebellum (PMID 37415728)
- [Aluminum co-treated with Lead co-treated with Mercury co-treated with the compound] results in decreased superoxide dismutase activity, in Cerebellum (PMID 37415728)
- Ethanol promotes the reaction [[manganese chloride results in increased abundance of the compound] which results in decreased superoxide dismutase activity], in Hippocampus (PMID 30844427)
- Ethanol promotes the reaction [[manganese chloride results in increased abundance of the compound] which results in decreased superoxide dismutase activity], in Cerebellar Cortex, Subcellular Fractions (PMID 33314588)
- [manganese chloride results in increased abundance of the compound] promotes the reaction [Ethanol results in decreased superoxide dismutase activity], in Hippocampus (PMID 30844427)
- [manganese chloride results in increased abundance of the compound] which results in decreased superoxide dismutase activity, in Hippocampus (PMID 30844427, 38129942)
- [manganese chloride results in increased abundance of the compound] which results in decreased superoxide dismutase activity, in Cerebellar Cortex, Subcellular Fractions (PMID 33314588)
- [manganese chloride results in increased abundance of the compound] which results in decreased superoxide dismutase activity, in Plasma (PMID 38129942)
- the compound results in decreased superoxide dismutase activity, in Kidney (PMID 23339144)
- Silymarin inhibits the reaction [the compound results in decreased superoxide dismutase activity], in Kidney (PMID 23339144)
- [Zinc co-treated with Copper co-treated with the compound co-treated with Potassium Dichromate co-treated with Nickel co-treated with Cadmium co-treated with Lead co-treated with Mercury] affects thyroid hormone metabolic process, in Serum (PMID 30090589)
- [[Zinc co-treated with Copper co-treated with the compound co-treated with Potassium Dichromate co-treated with Nickel co-treated with Cadmium co-treated with Lead co-treated with Mercury] affects thyroid hormone metabolic process] which results in increased abundance of Thyroxine, in Serum (PMID 30090589)
- Aminosalicylic Acid inhibits the reaction [[manganese chloride results in increased abundance of the compound] which results in decreased visual learning] (PMID 24972623)
- Ethanol promotes the reaction [[manganese chloride results in increased abundance of the compound] which results in decreased visual learning] (PMID 30844427)
- [manganese chloride results in increased abundance of the compound] which results in decreased visual learning (PMID 24972623, 30844427)

Compound: Manganese (MeSH D008345)
